INO80E (Homo sapiens): relations recorded in Comparative Toxicogenomics Database
This database curates links between chemicals and genes. Its gene-to-gene pairs are inferred by rule, often only because both genes are linked to the same chemical, so the cited papers may not show a direct effect.

INO80E is affected by CGP 52608 [PMID 28238834]; Enterolactone [PMID 19167446]; FR900359 [PMID 37730182]; aflatoxin B1 [PMID 27153756]; benzo[a]pyrene [PMID 27901495]; bisphenol A [PMID 33670352]; copper(II) sulfate [PMID 19549813]; coumarin [PMID 35688186]; coumestrol [PMID 19167446]; ethanol [PMID 29432896]; hydralazine [PMID 17183730]; perfluorohexanesulfonic acid [PMID 25812627]; perfluorononanoic acid [PMID 25812627]; perfluorooctane-1-sulfonic acid [PMID 25812627]; perfluorooctanoic acid [PMID 25812627]; valproic acid [PMID 17183730].
INO80E is in a complex with RORA.